MNXR109698: reaction in the MetaNetX namespace

Reaction: Reduced acceptor + 2-hydroxy-6-oxocyclohexane-1-carbonyl-CoA = 2,6-dihydroxycyclohexane-1-carbonyl-CoA + Acceptor
Not balanced or not checked.
Compounds:
- Reduced acceptor (MNXM1102419; keggC:C00030)
- 2-hydroxy-6-oxocyclohexane-1-carbonyl-CoA (MNXM1372008; chebi:76527), C28H40N7O19P3S, charge -4, SMILES CC(C)(COP(=O)([O-])OP(=O)([O-])OC[C@H]1O[C@@H](N2C=NC3=C2N=CN=C3N)[C@H](O)[C@@H]1OP(=O)([O-])[O-])[C@@H](O)C(=O)NCCC(=O)NCCSC(=O)C1C(=O)CCCC1O
- 2,6-dihydroxycyclohexane-1-carbonyl-CoA (MNXM739333; chebi:28576), C28H46N7O19P3S, charge 0, SMILES CC(C)(COP(=O)(O)OP(=O)(O)OC[C@H]1O[C@@H](N2C=NC3=C2N=CN=C3N)[C@H](O)[C@@H]1OP(=O)(O)O)[C@@H](O)C(=O)NCCC(=O)NCCSC(=O)C1C(O)CCCC1O
- Acceptor (MNXM8975; keggC:C00028)
EC numbers: 1.1.-.-

The same reaction in each source database:
- KEGG R05583: 2,6-Dihydroxycyclohexane-1-carbonyl-CoA + Acceptor <=> 2-Hydroxy-6-oxocyclohexane-1-carbonyl-CoA + Reduced acceptor
